SPC25 can be used as a scaffolding platform to coordinate the assembly of the SPC25/RIOK1/MYH9 trimer complex, triggering RIOK1-mediated phosphorylation of MYH9 Ser1943
The multifaceted functions of SPC25 in cancer: from molecular pathways to targeted therapy. Yigang Jin, et al. Front Med (Lausanne). 2025;12(NA). PMC12092457, F2

SPC25 can be used as a scaffolding platform to coordinate the assembly of the SPC25/RIOK1/MYH9 trimer complex, triggering RIOK1-mediated phosphorylation of MYH9 Ser1943. This prompts MYH9 to break away from the cytoskeleton and increase its nuclear accumulation, thereby enhancing CTNNB1 transcription and subsequent activation of the Wnt/β-catenin signaling pathway. In addition, SPC25 is also involved in abnormal activation of the PI3K/AKT pathway, which helps to improve cell survival and resist apoptosis. Through these pathways, SPC25 inhibits apoptosis of cancer cells and enhances survival signals of cancer cells, regulates key nodes in the cell cycle, and makes tumor cells resistant to therapy

Possible Homo sapiens genes, matched automatically to the figure's text: NDC80, SPC25, RIOK1, MYH9
